Reaction: H2O + L-Glutamate + 2,3,4,5-Tetrahydrodipicolinate <-> 2-Oxoglutarate + LL-2,6-Diaminoheptanedioate (SABIO-RK)

Arabidopsis thaliana: LL-diaminopimelate aminotransferase (EC 2.6.1.83), DAP (Q93ZN9). Source: An LL-diaminopimelate aminotransferase defines a novel variant of the lysine biosynthesis pathway in plants (PMID 16361515).
  - 2-Oxoglutarate + LL-2,6-Diaminoheptanedioate => H2O + 2,3,4,5-Tetrahydrodipicolinate + L-Glutamate; recombinant; pH 7.5, 30 °C; concentration(2-Oxoglutarate) 0.005 M, Km(LL-2,6-Diaminoheptanedioate) 6.7e-05 ± 2e-06 M, Km(2-Oxoglutarate) 0.0087 ± 0.0003 M, kcat 17.6 s^-1, Vmax 0.0003717 ± 5e-06 mol s^-1 g^-1, concentration(LL-2,6-Diaminoheptanedioate) 0.0005 M
  - 2,3,4,5-Tetrahydrodipicolinate + H2O + L-Glutamate => LL-2,6-Diaminoheptanedioate + 2-Oxoglutarate; recombinant; pH 7.5, 22 °C; Vmax 6.333e-06 ± 1.667e-07 mol s^-1 g^-1, Km(L-Glutamate) 0.0019 ± 0.0001 M, Km(2,3,4,5-Tetrahydrodipicolinate) 3.8e-05 ± 4e-06 M, concentration(L-Glutamate) 0.0005 M, kcat 0.3 s^-1
Arabidopsis thaliana: LL-diaminopimelate aminotransferase (EC 2.6.1.83), DAP (Q93ZN9). Source: Crystal structure of LL-diaminopimelate aminotransferase from Arabidopsis thaliana: a recently discovered enzyme in the biosynthesis of L-lysine by plants and Chlamydia (PMID 17583737).
  - 2-Oxoglutarate + LL-2,6-Diaminoheptanedioate => H2O + 2,3,4,5-Tetrahydrodipicolinate + L-Glutamate; recombinant; pH 7.6, 30 °C; specific enz. activity 5.5e-05 mol s^-1 g^-1, Km(LL-2,6-Diaminoheptanedioate) 4.7e-05 M, concentration(LL-2,6-Diaminoheptanedioate) 1e-05 to 0.0002 M, concentration(unknown compound) 0.00032 mg/ml
Candidatus protochlamydia amoebophila: LL-diaminopimelate aminotransferase (EC 2.6.1.83), dapL (Q6MDE0). Source: L,L-diaminopimelate aminotransferase, a trans-kingdom enzyme shared by Chlamydia and plants for synthesis of diaminopimelate/lysine (PMID 17093042).
  - LL-2,6-Diaminoheptanedioate + 2-Oxoglutarate => L-Glutamate + 2,3,4,5-Tetrahydrodipicolinate + H2O; rate law Michaelis-Menten; recombinant; pH 7.5, 30 °C; concentration(2-Oxoglutarate) 0.005 M, Km(LL-2,6-Diaminoheptanedioate) 6e-06 ± 2e-06 M, concentration(unknown compound) 18 mg/ml, concentration(LL-2,6-Diaminoheptanedioate) 0 to 0.001 M, Vmax 1.5e-06 ± 6.667e-08 mol s^-1 g^-1
  - 2-Oxoglutarate + LL-2,6-Diaminoheptanedioate => 2,3,4,5-Tetrahydrodipicolinate + L-Glutamate + H2O; rate law Michaelis-Menten; recombinant; pH 7.5, 30 °C; Vmax 1.5e-06 ± 6.667e-08 mol s^-1 g^-1, concentration(2-Oxoglutarate) 0 to 0.01 M, concentration(unknown compound) 18 mg/ml, Km(2-Oxoglutarate) 0.0011 ± 0.0003 M, concentration(LL-2,6-Diaminoheptanedioate) 0.0005 M
  - H2O + 2,3,4,5-Tetrahydrodipicolinate + L-Glutamate => LL-2,6-Diaminoheptanedioate + 2-Oxoglutarate; rate law Michaelis-Menten; recombinant; pH 7.5, 30 °C; concentration(L-Glutamate) 0.005 M, concentration(unknown compound) 72 mg/ml, concentration(2,3,4,5-Tetrahydrodipicolinate) 0 to 0.001 M, Km(2,3,4,5-Tetrahydrodipicolinate) 5e-06 ± 1e-06 M, Vmax 3.067e-05 ± 2.5e-06 mol s^-1 g^-1
  - L-Glutamate + H2O + 2,3,4,5-Tetrahydrodipicolinate => LL-2,6-Diaminoheptanedioate + 2-Oxoglutarate; rate law Michaelis-Menten; recombinant; pH 7.5, 30 °C; concentration(L-Glutamate) 0 to 0.01 M, concentration(unknown compound) 72 mg/ml, Km(L-Glutamate) 0.0004 ± 0.0002 M, Vmax 3.067e-05 ± 2.5e-06 mol s^-1 g^-1, concentration(2,3,4,5-Tetrahydrodipicolinate) 0.0005 M
Chlamydia trachomatis: LL-diaminopimelate aminotransferase (EC 2.6.1.83), dapL (O84395). Source: L,L-diaminopimelate aminotransferase, a trans-kingdom enzyme shared by Chlamydia and plants for synthesis of diaminopimelate/lysine (PMID 17093042).
  - 2-Oxoglutarate + LL-2,6-Diaminoheptanedioate => 2,3,4,5-Tetrahydrodipicolinate + L-Glutamate + H2O; rate law Michaelis-Menten; recombinant; pH 7.5, 30 °C; Km(LL-2,6-Diaminoheptanedioate) 0.000116 ± 1.1e-05 M, concentration(unknown compound) 18 mg/ml, concentration(2-Oxoglutarate) 0.005 M, Vmax 1.362e-10 mol/s, concentration(LL-2,6-Diaminoheptanedioate) 0 to 0.001 M
  - LL-2,6-Diaminoheptanedioate + 2-Oxoglutarate => 2,3,4,5-Tetrahydrodipicolinate + L-Glutamate + H2O; rate law Michaelis-Menten; recombinant; pH 7.5, 30 °C; concentration(2-Oxoglutarate) 0 to 0.01 M, Vmax 1.728e-10 mol/s, Km(2-Oxoglutarate) 0.0021 ± 0.0002 M, concentration(LL-2,6-Diaminoheptanedioate) 0.0005 M, concentration(unknown compound) 18 mg/ml
  - L-Glutamate + H2O + 2,3,4,5-Tetrahydrodipicolinate => 2-Oxoglutarate + LL-2,6-Diaminoheptanedioate; rate law Michaelis-Menten; recombinant; pH 7.5, 30 °C; concentration(2,3,4,5-Tetrahydrodipicolinate) 0 to 0.001 M, concentration(unknown compound) 72 mg/ml, Vmax 4.133e-12 mol/s, concentration(L-Glutamate) 0.005 M, Km(2,3,4,5-Tetrahydrodipicolinate) 1.9e-05 ± 4e-06 M
  - L-Glutamate + 2,3,4,5-Tetrahydrodipicolinate + H2O => LL-2,6-Diaminoheptanedioate + 2-Oxoglutarate; rate law Michaelis-Menten; recombinant; pH 7.5, 30 °C; concentration(L-Glutamate) 0 to 0.01 M, Km(L-Glutamate) 0.004 ± 0.001 M, Vmax 9.167e-12 mol/s, concentration(2,3,4,5-Tetrahydrodipicolinate) 0.0005 M, concentration(unknown compound) 72 mg/ml
Desulfitobacterium hafniense: LL-diaminopimelate aminotransferase (EC 2.6.1.83).
  - H2O + L-Glutamate + 2,3,4,5-Tetrahydrodipicolinate => 2-Oxoglutarate + LL-2,6-Diaminoheptanedioate; rate law Michaelis-Menten; recombinant; pH 7.6, 30 °C; concentration(L-Glutamate) 0.0005 M, Km(2,3,4,5-Tetrahydrodipicolinate) 9.1e-06 ± 1e-07 M, Vmax 1.167e-07 ± 1.667e-08 mol s^-1 g^-1
  - 2-Oxoglutarate + LL-2,6-Diaminoheptanedioate => H2O + L-Glutamate + 2,3,4,5-Tetrahydrodipicolinate; rate law Michaelis-Menten; recombinant; pH 7.6, 30 °C; concentration(LL-2,6-Diaminoheptanedioate) 0.0005 M, concentration(2-Oxoglutarate) 0 to 0.005 M, Km(2-Oxoglutarate) 0.0007 ± 0.00025 M, Vmax 6.667e-06 ± 1.667e-07 mol s^-1 g^-1
  - H2O + L-Glutamate + 2,3,4,5-Tetrahydrodipicolinate => 2-Oxoglutarate + LL-2,6-Diaminoheptanedioate; rate law Michaelis-Menten; recombinant; pH 7.6, 30 °C; concentration(L-Glutamate) 0 to 0.0005 M, Km(L-Glutamate) 0.0101 ± 0.0028 M, Vmax 1.167e-07 ± 1.667e-08 mol s^-1 g^-1
Desulfitobacterium hafniense: LL-diaminopimelate aminotransferase (EC 2.6.1.83), dapL (Q18T09). Source: Biochemical and phylogenetic characterization of a novel diaminopimelate biosynthesis pathway in prokaryotes identifies a diverged form of LL-diaminopimelate aminotransferase (PMID 18310350).
  - 2-Oxoglutarate + LL-2,6-Diaminoheptanedioate => H2O + 2,3,4,5-Tetrahydrodipicolinate + L-Glutamate; rate law Michaelis-Menten; recombinant; pH 7.6, 30 °C; concentration(LL-2,6-Diaminoheptanedioate) 0 to 0.0005 M, concentration(2-Oxoglutarate) 0.005 M, Vmax 6.667e-06 ± 1.667e-07 mol s^-1 g^-1, Km(LL-2,6-Diaminoheptanedioate) 3.82e-05 ± 4.2e-06 M
Leptospira interrogans: LL-diaminopimelate aminotransferase (EC 2.6.1.83).
  - 2-Oxoglutarate + LL-2,6-Diaminoheptanedioate => H2O + L-Glutamate + 2,3,4,5-Tetrahydrodipicolinate; rate law Michaelis-Menten; recombinant; pH 7.6, 30 °C; Vmax 0.0001767 ± 7.5e-06 mol s^-1 g^-1, Km(2-Oxoglutarate) 0.0004 ± 8e-05 M, concentration(2-Oxoglutarate) 0 to 0.005 M, concentration(LL-2,6-Diaminoheptanedioate) 0.0005 M
  - 2,3,4,5-Tetrahydrodipicolinate + H2O + L-Glutamate => LL-2,6-Diaminoheptanedioate + 2-Oxoglutarate; rate law Michaelis-Menten; recombinant; pH 7.6, 30 °C; Km(L-Glutamate) 0.0043 ± 0.0011 M, Vmax 7.5e-06 ± 4.167e-07 mol s^-1 g^-1, concentration(L-Glutamate) 0 to 0.0005 M
Leptospira interrogans: LL-diaminopimelate aminotransferase (EC 2.6.1.83), dapL (Q72NJ3). Source: Biochemical and phylogenetic characterization of a novel diaminopimelate biosynthesis pathway in prokaryotes identifies a diverged form of LL-diaminopimelate aminotransferase (PMID 18310350).
  - LL-2,6-Diaminoheptanedioate + 2-Oxoglutarate => L-Glutamate + H2O + 2,3,4,5-Tetrahydrodipicolinate; rate law Michaelis-Menten; recombinant; pH 7.6, 30 °C; Km(LL-2,6-Diaminoheptanedioate) 3.7e-05 ± 2e-08 M, concentration(2-Oxoglutarate) 0.005 M, concentration(LL-2,6-Diaminoheptanedioate) 0 to 0.0005 M, Vmax 0.0001767 ± 7.5e-06 mol s^-1 g^-1
  - L-Glutamate + H2O + 2,3,4,5-Tetrahydrodipicolinate => LL-2,6-Diaminoheptanedioate + 2-Oxoglutarate; rate law Michaelis-Menten; recombinant; pH 7.6, 30 °C; concentration(L-Glutamate) 0.0005 M, Vmax 7.5e-06 ± 4.167e-07 mol s^-1 g^-1, Km(2,3,4,5-Tetrahydrodipicolinate) 1.4e-05 ± 1e-07 M
Methanothermobacter thermautotrophicus: LL-diaminopimelate aminotransferase (EC 2.6.1.83).
  - 2-Oxoglutarate + LL-2,6-Diaminoheptanedioate => L-Glutamate + 2,3,4,5-Tetrahydrodipicolinate + H2O; rate law Michaelis-Menten; recombinant; pH 7.6, 30 °C; Vmax 0.000105 ± 1.667e-05 mol s^-1 g^-1, Km(LL-2,6-Diaminoheptanedioate) 8.2e-05 ± 4.7e-05 M, concentration(2-Oxoglutarate) 0.005 M, concentration(LL-2,6-Diaminoheptanedioate) 0 to 0.0005 M
  - H2O + 2,3,4,5-Tetrahydrodipicolinate + L-Glutamate => 2-Oxoglutarate + LL-2,6-Diaminoheptanedioate; rate law Michaelis-Menten; recombinant; pH 7.6, 30 °C; Vmax 1.667e-06 ± 2.333e-07 mol s^-1 g^-1, concentration(L-Glutamate) 0.0005 M, Km(2,3,4,5-Tetrahydrodipicolinate) 7.8e-06 ± 3.7e-06 M
  - LL-2,6-Diaminoheptanedioate + 2-Oxoglutarate => H2O + L-Glutamate + 2,3,4,5-Tetrahydrodipicolinate; rate law Michaelis-Menten; recombinant; pH 7.6, 30 °C; concentration(LL-2,6-Diaminoheptanedioate) 0.0005 M, Vmax 0.000105 ± 1.667e-05 mol s^-1 g^-1, Km(2-Oxoglutarate) 0.0026 ± 0.00052 M, concentration(2-Oxoglutarate) 0 to 0.005 M
  - L-Glutamate + H2O + 2,3,4,5-Tetrahydrodipicolinate => 2-Oxoglutarate + LL-2,6-Diaminoheptanedioate; rate law Michaelis-Menten; recombinant; pH 7.6, 30 °C; Km(L-Glutamate) 0.0011 ± 0.0002 M, Vmax 1.667e-06 ± 2.333e-07 mol s^-1 g^-1, concentration(L-Glutamate) 0 to 0.0005 M
Moorella thermoacetica: LL-diaminopimelate aminotransferase (EC 2.6.1.83).
  - LL-2,6-Diaminoheptanedioate + 2-Oxoglutarate => 2,3,4,5-Tetrahydrodipicolinate + L-Glutamate + H2O; rate law Michaelis-Menten; recombinant; pH 7.6, 30 °C; concentration(2-Oxoglutarate) 0.005 M, Km(LL-2,6-Diaminoheptanedioate) 6.04e-05 ± 2.4e-05 M, concentration(LL-2,6-Diaminoheptanedioate) 0 to 0.0005 M, Vmax 4.167e-06 ± 3.333e-07 mol s^-1 g^-1
  - H2O + 2,3,4,5-Tetrahydrodipicolinate + L-Glutamate => 2-Oxoglutarate + LL-2,6-Diaminoheptanedioate; rate law Michaelis-Menten; recombinant; pH 7.6, 30 °C; Vmax 1e-07 ± 1.667e-08 mol s^-1 g^-1, Km(2,3,4,5-Tetrahydrodipicolinate) 1.4e-05 ± 4e-06 M, concentration(L-Glutamate) 0.0005 M
  - 2-Oxoglutarate + LL-2,6-Diaminoheptanedioate => H2O + 2,3,4,5-Tetrahydrodipicolinate + L-Glutamate; rate law Michaelis-Menten; recombinant; pH 7.6, 30 °C; concentration(2-Oxoglutarate) 0 to 0.005 M, Km(2-Oxoglutarate) 0.0003 ± 5e-05 M, Vmax 4.167e-06 ± 3.333e-07 mol s^-1 g^-1, concentration(LL-2,6-Diaminoheptanedioate) 0.0005 M
  - H2O + 2,3,4,5-Tetrahydrodipicolinate + L-Glutamate => 2-Oxoglutarate + LL-2,6-Diaminoheptanedioate; rate law Michaelis-Menten; recombinant; pH 7.6, 30 °C; concentration(L-Glutamate) 0 to 0.0005 M, Vmax 1e-07 ± 1.667e-08 mol s^-1 g^-1, Km(L-Glutamate) 0.0042 ± 0.0022 M